Relations of Homo sapiens FABP1 in Comparative Toxicogenomics Database, through Pathway Commons
Pathway Commons computed the links between genes from records about chemicals. Many just mean that two genes share a chemical or a treatment in the cited papers.

FABP1 has its expression controlled by BMP4 [PMID 34480604]; EGF [PMID 34480604]; FGF1 [PMID 34480604]; FGF2 [PMID 34480604]; FGF9 [PMID 34480604]; HGF [PMID 34480604]; INHBA [PMID 34480604]; NOS3 [PMID 12401884]; PPARA [PMID 15130092, 16197558, 19710929]; PPARD [PMID 16197558]; PPARG [PMID 16197558, 18665581]; WNT3A [PMID 34480604].
FABP1 has its state changed by CXCL8 [PMID 25435355, 28238931]; CYP2C19 [PMID 20443640, 24350712, 27464947]; CYP3A4 [PMID 20443640, 27464947]; CYP3A5 [PMID 20443640, 27464947]; CYP3A7 [PMID 20443640, 27464947]; HSPA1A [PMID 25435355, 31730894].
FABP1 is affected by 1-[(4-chlorophenyl)-phenylmethyl]-4-methylpiperazine [PMID 15342952]; 11-hydroxy-Delta(9)-tetrahydrocannabinol [PMID 31110286]; 17beta-estradiol [PMID 20106945]; 2,3,7,8-tetrachlorodibenzodioxine [PMID 15591033, 16267337, 19770486, 20106945, 21215274, 21632981 and 6 more]; 5-Hydroxythalidomide; 8-Br-cAMP [PMID 22079614]; CHIR 99021 [PMID 34480604]; Citalopram [PMID 17567588]; Citalopram analog [PMID 17567588]; Clofop [PMID 16197558]; DAUDA; DDE [PMID 38092172]; Delta(9)-tetrahydrocannabinol [PMID 31110286]; GW 4064 [PMID 30611723]; GW 501516 [PMID 16197558]; GW 7647 [PMID 30611723, 31628012, 31676336]; GW 9662 [PMID 17602619]; Glucose [PMID 36156098]; Glyphosate [PMID 36625791]; L-ascorbic acid [PMID 34480604]; L-ascorbic acid 2-phosphate [PMID 34480604]; L-methionine [PMID 25712622]; LY294002 [PMID 25712622]; Lasiocarpine [PMID 32234424]; N-Nitrosopyrrolidine [PMID 32234424].
FABP1 is affected by N-nitrosodimethylamine [PMID 17547211]; Nor-9-carboxy-delta9-THC [PMID 31110286]; O-methyleugenol [PMID 32234424]; Primycin [PMID 28916286]; Silver [PMID 26014281]; Tesaglitazar [PMID 12401884]; XAV939 [PMID 34480604]; aflatoxin B1 [PMID 20106945, 21632981, 27153756]; amiodarone [PMID 15342952, 17567588]; amitriptyline [PMID 15342952, 17175557, 17567588]; arotinoid acid [PMID 34480604]; azathioprine [PMID 22623647]; belinostat [PMID 27188386]; benzo[a]pyrene [PMID 17690111, 21632981, 25435355, 26238291, 27901495, 32234424]; benzo[b]fluoranthene [PMID 17690111]; bezafibrate [PMID 2328261, 12782154, 15708366, 16574099, 17118139, 18368030 and 1 more]; bis(2-ethylhexyl) phthalate [PMID 38092172]; bisphenol A [PMID 30903817]; bosentan [PMID 29761207]; cannabidiol [PMID 31110286]; chlorpromazine [PMID 15342952, 17175557]; choline [PMID 25712622]; ciglitazone [PMID 16197558]; cisplatin [PMID 18368030]; clomipramine [PMID 15342952].
FABP1 is affected by clozapine [PMID 15342952, 17175557]; cobalt dichloride [PMID 15708366, 24386269]; copper(II) sulfate [PMID 19549813]; cortisol [PMID 34480604]; cyclosporin A [PMID 19224547, 19770486, 20106945, 25562108, 27989131]; dibenz[a,h]anthracene [PMID 17690111]; dibenzo[a,l]pyrene [PMID 17690111]; dibutyl phthalate [PMID 38092172]; diclofenac [PMID 19022234]; dicrotophos [PMID 28302478]; doxepin [PMID 17567588]; entinostat [PMID 27188386]; erythromycin A [PMID 17175557]; exendin-4 [PMID 30253173]; farnesol [PMID 30611723]; fenofibrate [PMID 17118139, 24752549, 27071702, 32741897]; flecainide [PMID 15342952, 17175557]; fluoranthene [PMID 17690111]; fluoxetine [PMID 15342952, 17567588]; folic acid [PMID 34742744]; hexadecanoic acid [PMID 15130092, 19710929, 30547786, 38092172]; hydrogen peroxide [PMID 20044591]; imipramine [PMID 15342952, 17567588]; ketoconazole [PMID 15342952, 17175557, 17567588, 36653537]; linalool [PMID 24752549].
FABP1 is affected by linoleic acid [PMID 15130092, 15708366, 19710929]; loratadine [PMID 15342952, 17567588]; menadione [PMID 20044591]; methapyrilene [PMID 15120968, 28935588]; methotrexate [PMID 17400583]; methylmercury chloride [PMID 23179753]; olanzapine [PMID 31437515]; oleic acid [PMID 30547786, 30611723, 31110286, 38092172]; orlistat [PMID 30667213]; paclitaxel [PMID 30667213]; paracetamol [PMID 15120968, 17175557, 17522070, 29067470]; pentamidine [PMID 15342952]; perfluorobutyric acid [PMID 36251517]; perfluorododecanoic acid [PMID 23567314, 35337807]; perfluoroheptanoic acid [PMID 23567314]; perfluorohexanesulfonic acid [PMID 21705711, 23567314]; perfluorohexanoic acid [PMID 23567314, 36435305]; perfluorononanoic acid [PMID 23567314]; perfluorooctane-1-sulfonic acid [PMID 18565798, 18692542, 19429403, 20936131, 22237054, 23567314 and 2 more]; perfluorooctanoic acid [PMID 17681415, 22465071, 23567314, 25092180, 28511854, 30657992 and 3 more]; perfluoroundecanoic acid [PMID 23602845, 35337807]; perhexiline [PMID 15342952, 17175557]; pirinixic acid [PMID 8700121, 16221962, 16357043, 17118139, 17426115, 19710929 and 7 more]; quercetin [PMID 21632981, 25712622]; quinidine [PMID 17567588].
FABP1 is affected by sertraline [PMID 15342952, 17567588]; sodium arsenite [PMID 29301061]; sulindac sulfide [PMID 17602619, 18665581]; tamoxifen [PMID 15342952, 17567588]; thioridazine [PMID 15342952, 17175557]; troglitazone [PMID 19022234, 21515302]; urethane [PMID 28818685]; valproic acid [PMID 23179753, 27188386, 29501571]; zearalenone [PMID 32119988]; zimeldine [PMID 17175557]; zinc dichloride [PMID 18947441]; zoledronic acid [PMID 35587103].